# Fatty acid amide hydrolase
Class: enzyme
Family: Hydrolases & Lipases; N-Acylethanolamine turnover
Genes: human FAAH; mouse Faah; rat Faah

Ligands:
1. (R)-ARN2508 (inhibitor, inhibition; pIC50 8.0; human; PMID 26774927)
2. (S)-ARN2508 (inhibitor, inhibition; pIC50 8.0; human; PMID 26774927)
3. ASP8477 (inhibitor, inhibition, selective; pIC50 8.4; human; PMID 29017758)
4. BIA 10-2474 (inhibitor, inhibition; pIC50 7.2-7.3; human; PMID 28596366)
5. BIA 10-2474 (inhibitor, inhibition; pIC50 6.7; rat)
6. BIA 10-2639 (inhibitor, inhibition; pIC50 7.2-7.3; human; PMID 28596366)
7. CAY10499 (inhibitor, inhibition; pIC50 7.8; human; PMID 25669350)
8. JNJ-42165279 (inhibitor, inhibition; pIC50 6.5; rat)
9. JNJ-42165279 (inhibitor, inhibition; pIC50 7.1; human)
10. JNJ1661010 (inhibitor, inhibition, selective; pIC50 7.8; human; PMID 18693015)
11. JNJ40355003 (inhibitor, inhibition, selective; pIC50 8.9; human; PMID 24900385)
12. JNJ40355003 (inhibitor, inhibition; pIC50 7.5; rat; PMID 24900385)
13. JZL195 (inhibitor, inhibition; pIC50 8.7; human; PMID 19918051)
14. MM-433593 (inhibitor, inhibition, selective; pIC50 7.0; human)
15. OL135 (inhibitor, inhibition, selective; pIC50 7.4; human; PMID 17015445)
16. PF-04457845 (inhibitor, inhibition, selective; pIC50 8.1; human; PMID 21505060)
17. PF-04457845 (inhibitor, inhibition; pIC50 8.0-9.0; human; PMID 21666860, 28596366)
18. PF3845 (inhibitor, inhibition, selective; pIC50 6.6; human; PMID 19389627)
19. PF750 (inhibitor, inhibition, selective; pIC50 6.3-7.8; human; PMID 17949010)
20. PF750 (inhibitor, inhibition; pIC50 8.2; human; PMID 30411058)
21. SA-57 (inhibitor, inhibition; pIC50 8.5; mouse; PMID 22860211)
22. SA-57 (inhibitor, inhibition; pIC50 8.7; human; PMID 22860211)
23. UCM1341 (inhibitor, inhibition; pIC50 9.1; rat; PMID 30126274)
24. URB597 (inhibitor, inhibition, selective; pIC50 6.3-7.0; human; PMID 17015445)
25. URB937 (inhibitor, inhibition; pIC50 8.7; rat; PMID 23822179)
26. compound 19y [Kiss et al., 2011] (inhibitor, inhibition; pIC50 8.2; rat)
27. dual sEH/FAAH inhibitor 11 (inhibitor, inhibition; pIC50 6.5; rat; PMID 30411058)
28. dual sEH/FAAH inhibitor 11 (inhibitor, inhibition; pKi 7.4; human; PMID 30411058)
29. dual sEH/FAAH inhibitor 11 (inhibitor, inhibition; pIC50 5.8; mouse; PMID 30411058)
30. dual sEH/FAAH inhibitor 11 (inhibitor, inhibition; pIC50 8.1; human)
31. example 13 [WO2009109743] (inhibitor, inhibition; pIC50 7.4; human)
32. irafamdastat (inhibitor, inhibition; pIC50 7.0; human)
33. FP-Rh (binding; pEC50 6.6; mouse; PMID 30199617)